References for The Animal Macoilin Regulator of Ion Channels (Macoilin) Family (TC 8.A.38)

Arellano-Carbajal, F., L. Briseño-Roa, A. Couto, B.H. Cheung, M. Labouesse, and M. de Bono. (2011). Macoilin, a conserved nervous system-specific ER membrane protein that regulates neuronal excitability. PLoS Genet 7: e1001341.